Organism: Homo sapiens

Regulation collected from pathway and interaction resources:
- Binding partners, no direction known: LSMEM2 [HuRI, IntAct; PMID 25416956, 32296183]

Intercellular roles and location: cell surface, intracellular, plasma membrane transmembrane, transmembrane, transmembrane predicted

Target: LSMEM1
Identifier: Q8N8F7
Protein name: Leucine-rich single-pass membrane protein 1